Possible Homo sapiens genes, matched automatically to the figure's text: RUNX2, CTNNB1, SIRT1, ATM, SIRT3, SIRT6

Caption: The molecular pathways of SIRTs in vascular calcification. Regarding SIRT1, it can regulate the osteogenic differentiation of VSMCs and vascular calcification through the RUNX2/osteocalcin pathway, the Wnt signaling pathway, the DNA repair pathway, and the NF-κB pathway. In addition, SIRT1 can alleviate the osteogenic differentiation of VSMCs by regulating the senescence of VSMCs through NF-κB/p53/p21 pathway. As for SIRT3, it is mainly involved in the osteogenic differentiation of VSMCs by regulating mitochondrial function through PGC-1a. Besides, SIRT6 regulates vascular calcification through RUNX2 deacetylation in CKD.
Paper: The Role of Sirtuins in Osteogenic Differentiation of Vascular Smooth Muscle Cells and Vascular Calcification. Shuangshuang Wang, et al. Front Cardiovasc Med. 2022;9:894692. PMC9198215, F2
Pathway figure: Sirtuins in Osteogenic Differentiation of Vascular Smooth Muscle Cells and Vascular Calcification
